fluoroaluminum
Mus musculus, Comparative Toxicogenomics Database, MeSH C053629

Fluoroaluminum results in increased phosphorylation of protein:
- Bcar1, Ptk2, Ptk2b (PMID 11792571)
